Reaction: H2O + myo-Inositol hexakisphosphate <-> Phosphate + D-myo-Inositol 1,2,4,5,6-pentakisphosphate (SABIO-RK)

Bacillus subtilis: 3-phytase (EC 3.1.3.8). Source: Properties of beta-propeller phytase expressed in transgenic tobacco (PMID 16137892).
  myo-Inositol hexakisphosphate + H2O => Phosphate + D-myo-Inositol 1,2,4,5,6-pentakisphosphate; rate law Michaelis-Menten; pH 7, 37 °C; kcat/Km(myo-Inositol hexakisphosphate) 2.69e+04 M^-1 s^-1, concentration(myo-Inositol hexakisphosphate) 0.0002 to 0.001 M, specific enz. activity 0.000195 katal g^-1, Km(myo-Inositol hexakisphosphate) 0.000192 M, kcat 5.167 s^-1
  H2O + myo-Inositol hexakisphosphate => Phosphate + D-myo-Inositol 1,2,4,5,6-pentakisphosphate; rate law Michaelis-Menten; recombinant; pH 7, 37 °C; concentration(myo-Inositol hexakisphosphate) 0.0002 to 0.001 M, kcat 1.783 s^-1, kcat/Km(myo-Inositol hexakisphosphate) 5233 M^-1 s^-1, Km(myo-Inositol hexakisphosphate) 0.00034 M, specific enz. activity 3.833e-05 katal g^-1
Gallus gallus: multiple inositol-polyphosphate phosphatase (EC 3.1.3.62), MINPP1 (F1NPQ2). Source: Avian multiple inositol polyphosphate phosphatase is an active phytase that can be engineered to help ameliorate the planet's phosphate crisis (PMID 16759730).
  H2O + myo-Inositol hexakisphosphate => D-myo-Inositol 1,2,4,5,6-pentakisphosphate + Phosphate; recombinant; pH 5, 40 °C; Vmax 1.192e-05 ± 5.167e-07 mol s^-1 g^-1, Km(myo-Inositol hexakisphosphate) 0.00014 ± 1.2e-05 M
  myo-Inositol hexakisphosphate + H2O => D-myo-Inositol 1,2,4,5,6-pentakisphosphate + Phosphate
  myo-Inositol hexakisphosphate + H2O => Phosphate + D-myo-Inositol 1,2,4,5,6-pentakisphosphate
  myo-Inositol hexakisphosphate + H2O => Phosphate + D-myo-Inositol 1,2,4,5,6-pentakisphosphate; recombinant; pH 5, 40 °C; Vmax 8.35e-06 ± 2.333e-07 mol s^-1 g^-1, Km(myo-Inositol hexakisphosphate) 0.0002 ± 6e-06 M
Homo sapiens: multiple inositol-polyphosphate phosphatase (EC 3.1.3.62), MINPP1 (Q9UNW1). Source: Avian multiple inositol polyphosphate phosphatase is an active phytase that can be engineered to help ameliorate the planet's phosphate crisis (PMID 16759730).
  H2O + myo-Inositol hexakisphosphate => D-myo-Inositol 1,2,4,5,6-pentakisphosphate + Phosphate; recombinant; pH 5, 40 °C; Vmax 1.033e-07 ± 6.667e-09 mol s^-1 g^-1, Km(myo-Inositol hexakisphosphate) 9e-05 ± 1e-06 M